fullerene C60
Drosophila melanogaster, Comparative Toxicogenomics Database, MeSH C069837

Fullerene C60 results in increased expression of mRNA:
- PCNA (PMID 30999038)
